Kinetic measurements of one enzymatic reaction
SARS coronavirus: SARS coronavirus main proteinase (EC 3.4.22.69), 1a (P0C6U8), rep (P0C6X7). Source: Development of a red-shifted fluorescence-based assay for SARS-coronavirus 3CL protease: identification of a novel class of anti-SARS agents from the tropical marine sponge Axinella corrugata (PMID 16895476).
  forward direction; inhibited by Esculetin-4-carboxylic acid ethyl ester
  values for wildtype 3CLpro (aa 3241-3546), His-tagged, pH 7.3, 30.0 °C: Km((CAL Flour Red 610)-Thr-Ser-Ala-Val-Leu-Gln-Ser-Gly-Phe-Arg-(BHQ-1)) 1.4e-05 M, kcat((CAL Flour Red 610)-Thr-Ser-Ala-Val-Leu-Gln-Ser-Gly-Phe-Arg-(BHQ-1)) 0.01083 s^-1
SARS coronavirus: SARS coronavirus main proteinase (EC 3.4.22.69), rep (P0C6X7), 1a (P0C6U8). Source: Development of a red-shifted fluorescence-based assay for SARS-coronavirus 3CL protease: identification of a novel class of anti-SARS agents from the tropical marine sponge Axinella corrugata (PMID 16895476).
  forward direction; rate law Michaelis-Menten; recombinant; pH 7.3, 30 °C; Km((CAL Flour Red 610)-Thr-Ser-Ala-Val-Leu-Gln-Ser-Gly-Phe-Arg-(BHQ-1)) 1.4e-05 ± 2e-06 M, concentration(unknown compound) 1.17e-07 M, kcat 0.01083 ± 0.0001667 s^-1, concentration((CAL Flour Red 610)-Thr-Ser-Ala-Val-Leu-Gln-Ser-Gly-Phe-Arg-(BHQ-1)) 7.5e-06 to 5e-05 M
  forward direction; inhibited by 2-Phenylethyl 2-methyl-4-(2-nitrophenyl)-5-oxo-1,4,5,6,7,8-hexahydro-3-quinolinecarboxylate

Reaction: H2O + (CAL Flour Red 610)-Thr-Ser-Ala-Val-Leu-Gln-Ser-Gly-Phe-Arg-(BHQ-1) <-> Ser-Gly-Phe-Arg-(BHQ-1) + (CAL Flour Red 610)-Thr-Ser-Ala-Val-Leu-Gln (SABIO-RK)